One subsystem of Yilmaz2016 - Genome scale metabolic model - Caenorhabditis elegans (iCEL1273) (BioModels MODEL1604210000), a genome-scale metabolic model of Caenorhabditis elegans: 15 reactions and 29 genes.

1. Pyruvate:carbon-dioxide ligase (ADP-forming)
   ATP + Pyruvate + Bicarbonate -> ADP + Phosphate + Oxaloacetate + H+  (mitochondria)
   Genes: pyc-1

2. acetyl-CoA:oxaloacetate C-acetyltransferase (thioester-hydrolysing)
   Acetyl-CoA + H2O + Oxaloacetate -> Citrate + Coenzyme A + H+  (mitochondria)
   Genes: cts-1

3. isocitrate hydro-lyase (cis-aconitate-forming)
   Citrate <-> Isocitrate  (mitochondria)
   Genes: aco-2

4. Isocitrate:NADP+ oxidoreductase
   Isocitrate + Nicotinamide adenine dinucleotide phosphate -> 2-Oxoglutarate + CO2 + Nicotinamide adenine dinucleotide phosphate - reduced  (mitochondria)
   Genes: idh-1 or idh-2

5. 2-oxoglutarate dehydrogenase
   2-Oxoglutarate + Coenzyme A + Nicotinamide adenine dinucleotide -> CO2 + Nicotinamide adenine dinucleotide - reduced + Succinyl-CoA  (mitochondria)
   Genes: (ogdh-1 and ogdh-2) and dlst-1 and dld-1

6. Succinate:CoA ligase (GDP-forming)
   GTP + Succinate + Coenzyme A <-> GDP + Phosphate + Succinyl-CoA  (mitochondria)
   Genes: (sucl-1 or sucl-2) and sucg-1

7. Succinate:CoA ligase (ADP-forming)
   ATP + Succinate + Coenzyme A <-> ADP + Phosphate + Succinyl-CoA  (mitochondria)
   Genes: (sucl-1 or sucl-2) and suca-1

8. Isocitrate:NAD+ oxidoreductase (decarboxylating)
   Isocitrate + Nicotinamide adenine dinucleotide -> 2-Oxoglutarate + CO2 + Nicotinamide adenine dinucleotide - reduced  (mitochondria)
   Genes: idha-1 or idhb-1 or idhg-1 or idhg-2

9. (S)-malate:NAD+ oxidoreductase
   L-Malate + Nicotinamide adenine dinucleotide <-> Oxaloacetate + Nicotinamide adenine dinucleotide - reduced + H+  (mitochondria)
   Genes: mdh-1 or mdh-2

10. acetyl-CoA:oxaloacetate C-acetyltransferase [(pro-S)-carboxymethyl-forming, ADP-phosphorylating]
   ATP + Citrate + Coenzyme A -> ADP + Phosphate + Acetyl-CoA + Oxaloacetate  (cytosol)
   Genes: acly-2 or acly-1

11. citrate hydro-lyase (cis-aconitate-forming)
   Citrate <-> Isocitrate  (cytosol)
   Genes: aco-1

12. Isocitrate:NADP+ oxidoreductase
   Isocitrate + Nicotinamide adenine dinucleotide phosphate -> 2-Oxoglutarate + CO2 + Nicotinamide adenine dinucleotide phosphate - reduced  (cytosol)
   Genes: idh-1

13. (S)-malate hydro-lyase (fumarate-forming)
   L-Malate <-> Fumarate + H2O  (mitochondria)
   Genes: fum-1

14. fumarate reductase
   Rhodoquinonol-9 + Fumarate -> Rhodoquinone-9 + Succinate  (mitochondria)
   Genes: F48E8.3

15. Succinate:ubiquinone oxidoreductase
   Ubiquinone + Succinate -> Ubiquinol + Fumarate  (mitochondria)
   Genes: ((sdha-1 or sdha-2) and sdhb-1) and mev-1 and sdhd-1

Genes: pyc-1, cts-1, acly-2, acly-1, aco-1, aco-2, idh-1, idh-2, idha-1, idhb-1, idhg-1, idhg-2, ogdh-1, ogdh-2, dlst-1, dld-1, sucl-1, sucl-2, sucg-1, suca-1, sdha-1, sdha-2, sdhb-1, mev-1, sdhd-1, fum-1, mdh-1, mdh-2, F48E8.3

Subsystem: Citrate cycle (TCA cycle)